CGP 20712A
Rattus norvegicus, Comparative Toxicogenomics Database, MeSH C049763

CGP 20712A binds to protein:
- Adrb1 (PMID 2462161)

Interactions in context:
- CGP 20712A binds to and results in decreased activity of ADRB1 protein (PMID 10344530, 9718277)
- CGP 20712A inhibits the reaction [CGP 12177 binds to ADRB1 protein] (PMID 2462161)
- CGP 20712A inhibits the reaction [[Fenoterol binds to and results in increased activity of ADRB2 protein] which results in decreased susceptibility to Phenylephrine] (PMID 16474418)
- CGP 20712A inhibits the reaction [[Salmeterol Xinafoate binds to and results in increased activity of ADRB2 protein] which results in decreased susceptibility to Phenylephrine] (PMID 16474418)
- CGP 20712A inhibits the reaction [[Terbutaline binds to and results in increased activity of ADRB2 protein] which results in decreased susceptibility to Phenylephrine] (PMID 16474418)
- CGP 20712A inhibits the reaction [Isoproterenol results in increased expression of BCL2L1 protein] (PMID 12738230)

Effects on cell and tissue processes:
- CGP 20712A results in decreased apoptotic process, in Heart Ventricles, Muscle Cells (PMID 10577992)
- CGP 20712A inhibits the reaction [2-Hydroxyphenethylamine results in increased lipid catabolic process], in Adipocytes, White (PMID 10344530)
- CGP 20712A inhibits the reaction [Deoxyepinephrine results in increased lipid catabolic process], in Adipocytes, White (PMID 10344530)
- CGP 20712A inhibits the reaction [Synephrine results in increased lipid catabolic process], in Adipocytes, White (PMID 10344530)
- [CGP 20712A binds to and results in decreased activity of ADRB1 protein] which affects regulation of blood pressure, in Arteries (PMID 7969507)
- [CGP 20712A binds to and results in decreased activity of ADRB1 protein] inhibits the reaction [Fenoterol results in increased regulation of heart rate], in Heart (PMID 7969507)
